Cholesterol biosynthesis from zymosterol (modified Kandutsch-Russell pathway)

Organism: Homo sapiens
Source: Reactome R-HSA-9969901; GO: cholesterol biosynthetic process (GO:0006695)

Part of: Cholesterol biosynthesis

Tracer studies in intact mice and human and mouse cell lines showed little flux through the complete KR pathway in any tissue. Instead, a modified form of the pathway was observed, in which delta(24)-sterol reductase (DHCR24) reduced zymosterol (ZYMOL), a Bloch pathway intermediate, to zymostenol (ZYMSTNL), a KR intermediate, which was then metabolized via the last three steps of the KR pathway to form cholesterol. Usage of this pathway was observed in skin, preputial glands and brain (Mitsche et al. 2015).
Evidence (PubMed): 26114596

Steps in order:

Step 1. DHCR24 reduces ZYMOL to ZYMSTNL
DHCR24 (delta(24)-sterol reductase) associated with the endoplasmic reticulum membranecatalyzes the reduction of ZYMOL (zymosterol) to ZYMSTNL (zymostenol) (Kandutsch & Russell 1960; Mitsche et al. 2015; Waterham et al. 2001).
Reaction: NADPH [cytosol] + ZYMOL [endoplasmic reticulum membrane] + H+ [cytosol] => ZYMSTNL [endoplasmic reticulum membrane] + NADP+ [cytosol]
Catalysed by: DHCR24 [endoplasmic reticulum membrane], Delta24-sterol reductase activity (EC 1.3.1.72)
Where:
  ZYMOL = zymosterol
  ZYMSTNL = 5alpha-cholest-8-en-3beta-ol
Evidence (PubMed): 26114596, 11519011, 14404284
Follows, from another pathway: zymosterone + NADPH + H(+) => zymosterol + NADP(+) (in Cholesterol biosynthesis via desmosterol (Bloch pathway))
Next: step 2

Step 2. EBP isomerizes ZYMSTNL to LTHSOL
EBP (3-beta-hydroxysteroid-Delta(8),Delta(7)-isomerase) associated with the endoplasmic reticulum membrane catalyzes the conversion of ZYMSTNL (zymostenol) to LTHSOL (lathosterol) (Braverman et al. 1999; Derry et al. 1999; Kandutsch & Russell 1960; Mitsche et al. 2015).
Reaction: ZYMSTNL => LTHSOL
Compartment: endoplasmic reticulum membrane
Catalysed by: EBP, steroid Delta-isomerase activity (EC 5.3.3.1)
Where:
  LTHSOL = 5alpha-cholest-7-en-3beta-ol
Evidence (PubMed): 10391218, 26114596, 10391219, 14404284
Follows, from another pathway: HSD17B7 reduces 5a-cholest-8-en-3-one to ZYMSTNL (in Zymostenol biosynthesis via lathosterol (Kandutsch-Russell pathway))
Next: step 3

Step 3. SC5D desaturates LTHSOL to 7-dehydroCHOL
SC5D (lathosterol oxidase) associated with the endoplasmic reticulum desaturates LTHSOL (lathosterol) to 7-dehydroCHOL (7-dehydrocholesterol) (Brunetti-Pierri et al. 2002; Kandutsch & Russell 1960; Krakowiek et al. 2003; Mitsche et al. 2015).
Reaction: O2 [cytosol] + 2 CYP450:Fe2+ [endoplasmic reticulum membrane] + 2 H+ [cytosol] + LTHSOL [endoplasmic reticulum membrane] => 7-dehydroCHOL [endoplasmic reticulum membrane] + 2 H2O [cytosol] + 2 CYP450:Fe3+ [endoplasmic reticulum membrane]
Catalysed by: SC5D [endoplasmic reticulum membrane], C-5 sterol desaturase activity
Where:
  CYP450:Fe2+ = complex of CYP4, heme
  heme = ferroheme b(2-)
  7-dehydroCHOL = cholesta-5,7-dien-3beta-ol
  CYP450:Fe3+ = complex of CYP4, ferriheme
  ferriheme = ferriheme b(1-)
Evidence (PubMed): 26114596, 12189593, 12812989, 14404284
Follows, from another pathway: POR reduces CYP450:Fe3+ to CYP450:Fe2+ (in Cytochrome P450 - arranged by substrate type)
Next: step 4
Leads on, in another pathway, to: POR reduces CYP450:Fe3+ to CYP450:Fe2+ (in Cytochrome P450 - arranged by substrate type); Photolytic cleavage and thermal isomerization of 7-dehydroCHOL (in Vitamin D (calciferol) metabolism)

Step 4. DHCR7 reduces 7-dehydroCHOL to CHOL
DHCR7 (7-dehydrocholesterol reductase) associated with the endoplasmic reticulum membrane reduces 7-dehydroCHOL (7-dehydrocholesterol) to CHOL (cholesterol) (Kandutsch & Russell1960; Mitsche et al. 2015; Moebius et al. 1998).
Reaction: 7-dehydroCHOL [endoplasmic reticulum membrane] + NADPH [cytosol] + H+ [cytosol] => CHOL [endoplasmic reticulum membrane] + NADP+ [cytosol]
Catalysed by: DHCR7 [endoplasmic reticulum membrane], 7-dehydrocholesterol reductase activity (EC 1.3.1.21)
Where:
  CHOL = cholesterol
Evidence (PubMed): 26114596, 14404284, 9465114
Leads on, in another pathway, to: ARV1 transports CHOL from ER membrane to plasma membrane (in Cholesterol biosynthesis)

Genes (4): DHCR24, DHCR7, EBP, SC5D